Pathway: thiamine diphosphate biosynthesis
Organism: Phocaeicola vulgatus (strain ATCC 8482 / DSM 1447 / JCM 5826 / CCUG 4940 / NBRC 14291 / NCTC 11154) (Bacteroides vulgatus)

Class: Cofactor biosynthesis

Member: Thiazole synthase, gene thiG (BVU_3542), UniProt A6L646, EC 2.8.1.10
  [ThiS sulfur-carrier protein]-C-terminal-Gly-aminoethanethioate + 2-iminoacetate + 1-deoxy-D-xylulose 5-phosphate = [ThiS sulfur-carrier protein]-C-terminal Gly-Gly + 2-[(2R,5Z)-2-carboxy-4-methylthiazol-5(2H)-ylidene]ethyl phosphate + 2 H2O + H(+) [RHEA:26297]
  Location: Cytoplasm
  Function: Catalyzes the rearrangement of 1-deoxy-D-xylulose 5-phosphate (DXP) to produce the thiazole phosphate moiety of thiamine. Sulfur is provided by the thiocarboxylate moiety of the carrier protein ThiS. In vitro, sulfur can be provided by H(2)S.
  Evidence for the pathway: by sequence model

Sub-pathway: thiamine phosphate from 4-amino-2-methyl-5-diphosphomethylpyrimidine and 4-methyl-5-(2-phosphoethyl)-thiazole
Step 1 of 1: Thiamine-phosphate synthase, gene thiE (BVU_3541), UniProt A6L645, EC 2.5.1.3
  2-[(2R,5Z)-2-carboxy-4-methylthiazol-5(2H)-ylidene]ethyl phosphate + 4-amino-2-methyl-5-(diphosphooxymethyl)pyrimidine + 2 H(+) = thiamine phosphate + CO2 + diphosphate [RHEA:47844]
  2-(2-carboxy-4-methylthiazol-5-yl)ethyl phosphate + 4-amino-2-methyl-5-(diphosphooxymethyl)pyrimidine + 2 H(+) = thiamine phosphate + CO2 + diphosphate [RHEA:47848]
  4-methyl-5-(2-phosphooxyethyl)-thiazole + 4-amino-2-methyl-5-(diphosphooxymethyl)pyrimidine + H(+) = thiamine phosphate + diphosphate [RHEA:22328]
  Cofactors: Mg(2+)
  Evidence for the pathway: by sequence model
